Pathway: gluconeogenesis
Organism: Chloroflexus aurantiacus (strain ATCC 29366 / DSM 635 / J-10-fl)

Class: Carbohydrate biosynthesis

Member: Triosephosphate isomerase, gene tpiA (Caur_3825), UniProt P96744, EC 5.3.1.1
  D-glyceraldehyde 3-phosphate = dihydroxyacetone phosphate [RHEA:18585]
  Location: Cytoplasm
  Function: Involved in the gluconeogenesis. Catalyzes stereospecifically the conversion of dihydroxyacetone phosphate (DHAP) to D-glyceraldehyde-3-phosphate (G3P).
  Evidence for the pathway: by sequence model
